# Inositol-trisphosphate 3-kinase A (gene ITPKA, UniProt P23677, HMDBP00984, locus 15q15.1); also called IP3 3-kinase A, IP3K A, Inositol 1,4,5-trisphosphate 3-kinase A, InsP 3-kinase A

Organism: Homo sapiens
Type: enzyme
EC: 2.7.1.127
General function: Involved in inositol trisphosphate 3-kinase activity
Domains: IPK (PF03770)

## Reactions
reaction R03433 (experimental data)

## Pathways
Calcium signaling pathway (map04020); Inositol phosphate metabolism (map00562); Inositol Phosphate Metabolism (SMP00462); Inositol phosphate metabolism (map00562); Phosphatidylinositol signaling system (map04070)

## Associated metabolites
myo-Inositol 1,3,4,5-tetrakisphosphate; myo-Inositol 1,4,5-trisphosphate; Calcium; Adenosine triphosphate; ADP

## Gene Ontology
Biological process: inositol metabolic process; signal transduction
Function: inositol trisphosphate 3-kinase activity; inositol trisphosphate kinase activity; inositol or phosphatidylinositol kinase activity; transferase activity; catalytic activity; transferase activity, transferring phosphorus-containing groups; kinase activity
Molecular function: ATP binding; calmodulin-dependent protein kinase activity; inositol-1,4,5-trisphosphate 3-kinase activity

## References
PMID 15489334, PMID 1847047, PMID 2175886, PMID 15350214